Isopentenyl diphosphate biosynthesis via DXP pathway in Anaeromyxobacter sp. (strain Fw109-5)

Class: Isoprenoid biosynthesis

Sub-pathway: isopentenyl diphosphate from 1-deoxy-D-xylulose 5-phosphate
Step 2 of 6: Bifunctional enzyme IspD/IspF, gene ispDF (Anae109_2497), UniProt A7HDA2, EC 2.7.7.60, 4.6.1.12
  2-C-methyl-D-erythritol 4-phosphate + CTP + H(+) = 4-CDP-2-C-methyl-D-erythritol + diphosphate [RHEA:13429]
  4-CDP-2-C-methyl-D-erythritol 2-phosphate = 2-C-methyl-D-erythritol 2,4-cyclic diphosphate + CMP [RHEA:23864]
  Cofactors: a divalent metal cation
  Evidence for the pathway: by sequence model
Step 3 of 6: 4-diphosphocytidyl-2-C-methyl-D-erythritol kinase, gene ispE (Anae109_0127), UniProt A7H6J9, EC 2.7.1.148
  4-CDP-2-C-methyl-D-erythritol + ATP = 4-CDP-2-C-methyl-D-erythritol 2-phosphate + ADP + H(+) [RHEA:18437]
  Function: Catalyzes the phosphorylation of the position 2 hydroxy group of 4-diphosphocytidyl-2C-methyl-D-erythritol.
  Evidence for the pathway: by sequence model
Step 4 of 6: Bifunctional enzyme IspD/IspF, gene ispDF (Anae109_2497), UniProt A7HDA2, EC 2.7.7.60, 4.6.1.12
  2-C-methyl-D-erythritol 4-phosphate + CTP + H(+) = 4-CDP-2-C-methyl-D-erythritol + diphosphate [RHEA:13429]
  4-CDP-2-C-methyl-D-erythritol 2-phosphate = 2-C-methyl-D-erythritol 2,4-cyclic diphosphate + CMP [RHEA:23864]
  Cofactors: a divalent metal cation
  Function: Bifunctional enzyme that catalyzes the formation of 4-diphosphocytidyl-2-C-methyl-D-erythritol from CTP and 2-C-methyl-D-erythritol 4-phosphate (MEP) (IspD), and catalyzes the conversion of 4-diphosphocytidyl-2-C-methyl-D-erythritol 2-phosphate (CDP-ME2P) to 2-C-methyl-D-erythritol 2,4-cyclodiphosphate (ME-CPP) with a corresponding release of cytidine 5-monophosphate (CMP) (IspF).
  Evidence for the pathway: by sequence model
Step 6 of 6: 4-hydroxy-3-methylbut-2-enyl diphosphate reductase, gene ispH (Anae109_2302), UniProt A7HCQ8, EC 1.17.7.4
  isopentenyl diphosphate + 2 oxidized [2Fe-2S]-[ferredoxin] + H2O = (2E)-4-hydroxy-3-methylbut-2-enyl diphosphate + 2 reduced [2Fe-2S]-[ferredoxin] + 2 H(+) [RHEA:24488]
  dimethylallyl diphosphate + 2 oxidized [2Fe-2S]-[ferredoxin] + H2O = (2E)-4-hydroxy-3-methylbut-2-enyl diphosphate + 2 reduced [2Fe-2S]-[ferredoxin] + 2 H(+) [RHEA:24825]
  Cofactors: [4Fe-4S] cluster
  Function: Catalyzes the conversion of 1-hydroxy-2-methyl-2-(E)-butenyl 4-diphosphate (HMBPP) into a mixture of isopentenyl diphosphate (IPP) and dimethylallyl diphosphate (DMAPP). Acts in the terminal step of the DOXP/MEP pathway for isoprenoid precursor biosynthesis.
  Evidence for the pathway: by sequence model
